OR5W2 (Homo sapiens): relations recorded in Comparative Toxicogenomics Database

OR5W2 is affected by 4,4'-sulfonyldiphenol [PMID 31601247]; Arsenic [PMID 25304211]; benzo[a]pyrene [PMID 27901495]; bisphenol A [PMID 31601247]; disodium selenite [PMID 18175754]; fulvestrant [PMID 31601247].